Curated chemical-gene interactions, Comparative Toxicogenomics Database
Organism: organism not stated

The compound binds to gene:
- COX3 (PMID 9214609)

Compound: 1,5(10)-estradiene-3,4,17-trione (MeSH C044208)
